Curated chemical-gene interactions, Comparative Toxicogenomics Database
Organism: organism not stated

Effects on cell and tissue processes:
- [Permethrin co-treated with the compound] affects epigenetic regulation of gene expression (PMID 23869203)

Compound: DEET (MeSH D003671)
